D-erythroascorbate biosynthesis: steps and enzymes across species

Class: Cofactor biosynthesis. Curated in 9 organisms.

Sub-pathway: dehydro-D-arabinono-1,4-lactone from D-arabinose
Step 2 of 2:
- D-arabinono-1,4-lactone oxidase (EC 1.1.3.37), 7 proteins: D-arabinono-1,4-lactone + O2 = dehydro-D-arabinono-1,4-lactone + H2O2 + H(+)
- D-arabinono-1,4-lactone oxidase (EC 1.1.3.37, 1.1.3.8, 1.3.3.12), 1 protein: D-arabinono-1,4-lactone + O2 = dehydro-D-arabinono-1,4-lactone + H2O2 + H(+); L-galactono-1,4-lactone + O2 = L-ascorbate + H2O2 + H(+); L-gulono-1,4-lactone + O2 = L-ascorbate + H2O2 + H(+); L-xylono-1,4-lactone + O2 = dehydro-L-arabinono-1,4-lactone + H2O2 + H(+)
- Putative D-arabinono-1,4-lactone oxidase (EC 1.1.3.37), 1 protein: D-arabinono-1,4-lactone + O2 = dehydro-D-arabinono-1,4-lactone + H2O2 + H(+)
